iAF1260: Methylglyoxal Metabolism
Organism: Escherichia coli str. K-12 substr. MG1655
8 reactions and 8 genes.

1. Aminoacetone:oxygen oxidoreductase(deaminating)(flavin-containing) (AACTOOR), EC 1.4.3.4, 1.4.3.21, 1.4.3.6
   Aminoacetone + H2O + O2 => Hydrogen peroxide + Methylglyoxal + Ammonium  (cytosol)

2. Aldose reductase (methylglyoxal) (ALR2), EC 1.1.1.-
   H+ + Methylglyoxal + Nicotinamide adenine dinucleotide phosphate - reduced => Acetol cytosol + Nicotinamide adenine dinucleotide phosphate  (cytosol)
   Genes: gpr [b3001] or yeaE [b1781] or dkgA [b3012] or dkgB [b0207]

3. Glyoxalase III (GLYOX3), EC 4.2.1.130
   H2O + Methylglyoxal => H+ + D-Lactate  (cytosol)

4. D-Lactaldehyde:NAD+ 1-oxidoreductase (LALDO2x), EC 1.1.1.79, 1.1.1.78
   H+ + Methylglyoxal + Nicotinamide adenine dinucleotide - reduced => D-Lactaldehyde + Nicotinamide adenine dinucleotide  (cytosol)
   Genes: gldA [b3945]

5. Lacaldehyde reductase (R-propane-1,2-diol forming) (LCARR), EC 1.1.1.77
   H+ + D-Lactaldehyde + Nicotinamide adenine dinucleotide - reduced <=> (R)-Propane-1,2-diol + Nicotinamide adenine dinucleotide  (cytosol)

6. Lactoylglutathione lyase (LGTHL), EC 4.4.1.5
   Reduced glutathione + Methylglyoxal => (R)-S-Lactoylglutathione  (cytosol)
   Genes: gloA [b1651]

7. Hydroxyacylglutathione hydrolase (GLYOX), EC 3.1.2.6
   H2O + (R)-S-Lactoylglutathione => Reduced glutathione + H+ + D-Lactate  (cytosol)
   Genes: gloB [b0212]

8. Methylglyoxal synthase (MGSA), EC 4.2.3.3
   Dihydroxyacetone phosphate => Methylglyoxal + Phosphate  (cytosol)
   Genes: mgsA [b0963]